MNXR184390: pyruvate dehydrogenase (quinone)

Reaction: ubiquinone-6 + pyruvate + H2O = CO2 + acetate + ubiquinol-6
Mass and charge balanced.
EC numbers: 1.2.5.1 (pyruvate dehydrogenase (quinone))

The same reaction in each source database:
- MetaCyc RXN-11496-YEAST: ubiquinone-6 + pyruvate + H2O => ubiquinol-6 + CO2 + acetate
- ModelSEED rxn42055: H2O + Pyruvate + Ubiquinone-6 = CO2 + Acetate + Ubiquinol-6
